2-methylpropanal + hydrogen cyanide = (2S)-2-hydroxy-3-methylbutanenitrile
Rhea reaction RHEA:77403

Left side:
- 2-methylpropanal [isobutyraldehyde]: CHEBI:48943; formula C4H8O, charge 0; SMILES CC(C)C=O
- hydrogen cyanide: CHEBI:18407; formula CHN, charge 0; SMILES C#N
Right side:
- (2S)-2-hydroxy-3-methylbutanenitrile: CHEBI:197354; formula C5H9NO, charge 0; SMILES CC(C)[C@H](O)C#N
Reaction SMILES (left to right): [H]C(=O)C(C)C.C#N>>CC(C)[C@H](O)C#N
Status: approved, chemically balanced.
Gene Ontology function: GO:0052891 aliphatic (S)-hydroxynitrile lyase activity
Comment: Published in: Förster S., Roos J., Effenberger F., Wajant H. and Sprauer A. The first recombinant hydroxynitrile lyase and its application in the synthesis of (S)-cyanohydrins. Angew. Chem. Int. Ed. Engl. 35:437-439 (1996) DOI=10.1002/anie.199604371 Klempier N., Griengl H. Aliphatic (S)-cyanohydrins by enzyme catalyzed synthesis. Tetrahedron Lett. 34:4769-4772 (1993) DOI=10.1016/S0040-4039(00)74084-6
Specific form of: a monosubstituted aliphatic (S)-hydroxynitrile = an aldehyde + hydrogen cyanide (RHEA:56588)

Enzymes curated in Swiss-Prot (2 proteins, 2 organisms):
- Hevea brasiliensis (Para rubber tree) (Siphonia brasiliensis): HNL, (S)-hydroxynitrile lyase (P52704; experimental)
- Manihot esculenta (Cassava) (Jatropha manihot): HNL, (S)-hydroxynitrile lyase (P52705; experimental)
